Candidate Homo sapiens genes, from OCR of the figure and alias matching: USP24, EZH2, METTL3, SMAD3, CCL2, CXCL10, YTHDF1, CD40, CD80, CCR8, CCR7, S100A8, ARG1, CXCL9, TAM, HDAC11, HDAC6, METTL4

Caption: Epigenetic regulation of cell populations in TME. In TAMs, DNMT3A and DNMT3B suppress the secretion of IL-6 and TNF-a whereas HATs can rescue it by activating NF-κB pathway. Similarly, HDAC10 and EZH2 negatively regulate the expression of CCL2 by inhibiting SOCS3i and activating DNMT1, respectively. TGF-β1 signaling, the major force that drives CAF activation, is mediated by DNMTs, HDACs and several miRNAs. Of note, the m6A writer METTL3 can increase Col10A expression and promotes acquirement of myofibroblast characteristics. The cytotoxicity of NK cells is impaired due to EZH2-mediated CXCL10 decrease and miR-29 induced NKG2D deficiency, whereas DCs are activated by the m6A reader YTHDF1 and DNMTs. MDSC expansion and function rely on STAT3 activation, which can be suppressed by DNMTs or promoted by HDAC6/11. EZH2 and DNMTs inhibit MHC-I and CXCL9/10 on CD8+ T cells whereas METTL3/14 can activate IFN-γ signaling
Paper: Epigenetic regulation and therapeutic targets in the tumor microenvironment. Zhuojun Xie, et al. Mol Biomed. 2023 Dec;4:17. PMC10241773, F2
Pathway figure: Epigenetic regulation and therapeutic targets in the tumor microenvironment
